enabled by NUD1 Scer
GO-CAM causal activity model. Organism: Saccharomyces cerevisiae S288C.

Other statements:
- NUD1 (located in peroxisome) [PMID 36164978]

Gene products: NUD1